Aurkb (MGI:MGI:107168)
GO-CAM causal activity model. Organism: Mus musculus.

Other statements:
- Aurkb (located in chromocenter (part of spermatocyte)) [direct assay: PMID 19283064]
- Aurkb (located in chromosome (existence starts and ends during mitotic prophase)) [direct assay: PMID 26919979]
- Aurkb (located in chromosome, centromeric region (existence starts and ends during mitotic metaphase)) [direct assay: PMID 26919979]
- Aurkb (located in chromosome, centromeric region (existence starts and ends during mitotic prometaphase)) [direct assay: PMID 26919979]
- Aurkb (located in chromosome, centromeric region (existence starts and ends during mitotic prophase)) [direct assay: PMID 26919979]
- Aurkb (located in condensed chromosome, centromeric region) [direct assay: PMID 14751927]
- Aurkb (located in kinetochore) [sequence orthology: PMID 23036704]
- Aurkb (located in midbody) [direct assay: PMID 9514916]
- Aurkb (located in mitotic spindle midzone) [direct assay: PMID 14751927]
- Aurkb (located in mitotic spindle pole (part of embryonic stem cell; existence starts and ends during mitotic anaphase)) [direct assay: PMID 26919979]
- Aurkb (located in mitotic spindle pole) [sequence orthology: PMID 23036704]
- Aurkb (located in nucleus) [direct assay: PMID 14751927]
- Aurkb (part of chromosome passenger complex) [direct assay: PMID 20562830]